Compound: Norgalanthamine
KEGG compound C12173
Also called: N-Demethylgalanthamine

Properties
* Formula: C16H19NO3
* Exact mass: 273.1365
* Mol weight: 273.33

Reactions
* Norgalanthamine + S-Adenosyl-L-methionine <=> Galanthamine + S-Adenosyl-L-homocysteine (R08441, EC 2.1.1.-)
* N-Demethylnarwedine + NADPH <=> Norgalanthamine + NADP+ (R08442, EC 1.1.1.-)

Pathways
* Isoquinoline alkaloid biosynthesis (map00950)
* Biosynthesis of alkaloids derived from shikimate pathway (map01063)
* Biosynthesis of secondary metabolites (map01110)

Classification
* Phytochemical compounds > Alkaloids > Alkaloids derived from tyrosine > Isoquinoline alkaloids

Cross-references
* PubChem: 14320
* KNApSAcK: C00024414 C00027607
* NIKKAJI: J661.286E
